Decaprenyl-phosphate N-acetylglucosaminephosphotransferase (wecA, UniProt P9WMW4)

Organism: Mycobacterium tuberculosis CDC1551
Cofactors: Magnesium, Manganese
EC: 2.7.8.35

Function:
Involved in the biosynthesis of the disaccharide D-N-acetylglucosamine-L-rhamnose which plays an important role in the mycobacterial cell wall as a linker connecting arabinogalactan and peptidoglycan via a phosphodiester linkage. Catalyzes the transfer of the N-acetylglucosamine-1-phosphate (GlcNAc-1P) moiety from UDP-GlcNAc onto the carrier lipid decaprenyl phosphate (C50-P), yielding GlcNAc-pyrophosphoryl-decaprenyl (GlcNAc-PP-C50) (By similarity).

Reactions catalysed:
Uridine diphosphate-N-acetylglucosamine + Decaprenol phosphate <=> Uridine 5'-monophosphate + GL-1